phenylacetate degradation I (aerobic)

Organism: Mus musculus
Source: MouseCyc (gene list; steps from MetaCyc)

Reactions in order:
1. phenylacetate + ATP + coenzyme A => phenylacetyl-CoA + AMP + diphosphate (EC 6.2.1.30; RXN-10819)
2. phenylacetyl-CoA + dioxygen + NADPH + H+ => 2-(1,2-epoxy-1,2-dihydrophenyl)acetyl-CoA + NADP+ + H2O (EC 1.14.13.149; RXN0-2042)
3. 2-(1,2-epoxy-1,2-dihydrophenyl)acetyl-CoA => 2-oxepin-2(3H)-ylideneacetyl-CoA (EC 5.3.3.18; RXN0-6510)
4. 2-oxepin-2(3H)-ylideneacetyl-CoA + H2O => 3-oxo-5,6-didehydrosuberyl-CoA semialdehyde (EC 3.3.2.12; RXNMETA-12671)
5. 3-oxo-5,6-didehydrosuberyl-CoA semialdehyde + NADP+ + H2O => 3-oxo-5,6-didehydrosuberyl-CoA + NADPH + 2 H+ (EC 1.2.1.91; RXNMETA-12672)
6. 3-oxo-5,6-didehydrosuberyl-CoA + coenzyme A => (2E)-5-carboxy-2-pentenoyl-CoA + acetyl-CoA (EC 2.3.1.223; RXN0-6512)
7. (2E)-5-carboxy-2-pentenoyl-CoA + H2O <=> (3S)-hydroxyadipyl-CoA (EC 4.2.1.17; RXN-2425)
8. (3S)-hydroxyadipyl-CoA + NAD+ <=> H+ + 3-oxoadipoyl-CoA + NADH (EC 1.1.1.35; RXN0-2044)
9. 3-oxoadipoyl-CoA + coenzyme A <=> succinyl-CoA + acetyl-CoA (EC 2.3.1.174; RXN-3641)

Genes (1): Hadhb

Identifier: PWY0-321
Pathway class: Phenylacetate Degradation
Part of: superpathway of phenylethylamine degradation
Linked pathways: succinyl-CoA -> TCA cycle I (prokaryotic); phenylacetate -> phenylethylamine degradation I
Expected taxonomic range: Fungi; Bacteria
